One subsystem of plata_orig_xml (BioModels MODEL2408040005), a genome-scale metabolic model of an unnamed organism: 2 reactions and 30 genes.

1. HMGLB
   Hemoglobin [cytoplasm] -> 36 L_Alanine [cytoplasm] + 6 L_Arginine [cytoplasm] + 10 L_Asparagine [cytoplasm] + 15 L_Aspartate [cytoplasm] + 3 L_Cysteine [cytoplasm] + 4 L_Glutamine [cytoplasm] + 12 L_Glutamate [cytoplasm] + 20 Glycine [cytoplasm] + 19 L_Histidine [cytoplasm] + 36 L_Leucine [cytoplasm] + 22 L_Lysine [cytoplasm] + 5 L_Methionine [cytoplasm] + 15 L_Phenylalanine [cytoplasm] + 14 L_Proline [cytoplasm] + 16 L_Serine [cytoplasm] + 16 L_Threonine [cytoplasm] + 3 L_Tryptophan [cytoplasm] + 6 L_Tyrosine [cytoplasm] + 31 L_Valine [cytoplasm] + pheme [food_vacuole]
   Genes: (((PF14_0076) and (PF14_0077) and (PF14_0078) and (PF14_0075) and (PF13_0133) and (PF3D7_0311700) and (PF3D7_1033800) and (PF3D7_1465700) and (PF3D7_1430200) and (PF3D7_0808200)) or ((PF11_0161) and (PF11_0162) and (PF11_0165))) and (MAL13P1_56) and (PF14_0015) and (PF14_0517) and (PFI1570c) and (PF11_0174) and (PFL2290w) and (PF13_0322) and (PF14_0439) and (PFE1360c) and (MAL8P1_140) and (PF10_0150) and (PF14_0327) and (PFF1430c) and (PFE0355c) and (PFE0370c) and (PF11_0381) and (PF14_0574)

2. Hfv
   pheme [food_vacuole] -> Protoheme [cytoplasm]

Subsystem: Hemoglobin digestion